Organism: Bos taurus
Type: enzyme
General function: Carbohydrate transport and metabolism

Associated metabolites:
Potassium

Protein: Small conductance potassium channel type2 variant2 (gene SK2 variant2, UniProt Q766U7, BMDBP02634)